Reaction: 5-methyl-picolinate (MNXM14902) + H2O (WATER) = (2Z,4E)-2-amino-5-methyl-muconate semialdehyde (MNXM8052)
Mass and charge balanced.
Compounds:
- 5-methyl-picolinate (MNXM14902; metacycM:CPD-9149), C7H6NO2, charge -1, SMILES CC1=CC=C(C(=O)[O-])N=C1
- H2O (WATER; mnx:WATER), H2O, charge 0, SMILES [H]O[H]
- (2Z,4E)-2-amino-5-methyl-muconate semialdehyde (MNXM8052; metacycM:CPD-9148), C7H8NO3, charge -1, SMILES C/C(C=O)=C\C=C(/N)C(=O)[O-]

The same reaction in each source database:
- MetaCyc: (2Z,4E)-2-amino-5-methyl-muconate semialdehyde = 5-methyl-picolinate + H2O
- ModelSEED: 2-amino-5-methyl-muconate semialdehyde = H2O + H+ + 5-methyl-picolinate

Names: RXN-8830.c

Source identifiers: MetaCyc RXN-8830, ModelSEED rxn25177
MetaNetX MNXR122507
